BioModels BIOMD0000000637: Bush2016 - Simplified Carrousel model of GPCR

Organism: Saccharomyces cerevisiae
Publication: PMID 28034910
Annotated as: GO:0000772, GO:0001664

Bush2016 - Simplified Carrousel model of GPCR
This model is described in the article:
Yeast GPCR signaling reflects the fraction of occupied receptors, not the number.
Bush A, Vasen G, Constantinou A, Dunayevich P, Patop IL, Blaustein M, Colman-Lerner A.
Mol. Syst. Biol. 2016 Dec; 12(12): 898
Abstract:
According to receptor theory, the effect of a ligand depends on the amount of agonist-receptor complex. Therefore, changes in receptor abundance should have quantitative effects. However, the response to pheromone in Saccharomyces cerevisiae is robust (unaltered) to increases or reductions in the abundance of the G-protein-coupled receptor (GPCR), Ste2, responding instead to the fraction of occupied receptor. We found experimentally that this robustness originates during G-protein activation. We developed a complete mathematical model of this step, which suggested the ability to compute fractional occupancy depends on the physical interaction between the inhibitory regulator of G-protein signaling (RGS), Sst2, and the receptor. Accordingly, replacing Sst2 by the heterologous hsRGS4, incapable of interacting with the receptor, abolished robustness. Conversely, forcing hsRGS4:Ste2 interaction restored robustness. Taken together with other results of our work, we conclude that this GPCR pathway computes fractional occupancy because ligand-bound GPCR-RGS complexes stimulate signaling while unoccupied complexes actively inhibit it. In eukaryotes, many RGSs bind to specific GPCRs, suggesting these complexes with opposing activities also detect fraction occupancy by a ratiometric measurement. Such complexes operate as push-pull devices, which we have recently described.

Compartments: PM (size 3.92) FMA:63841

Species
- R: initial 843.878; UniProt P0CI39 STE2. Free, unoccupied receptor, uncoupled from G protein
- LR: initial 0; UniProt P0CI39 STE2; UniProt P01149 MF(ALPHA)1. Ligand bound receptor, uncoupled from G protein
- G: initial 520.918; UniProt P18851 STE4; UniProt P18852 STE18. Heterotrimeric G protein, uncoupled from receptor
- Gt: initial 0; CHEBI:15996; UniProt P18852 STE18; UniProt P18851 STE4. free GalphaGTP
- Gd: initial 0; CHEBI:17552; UniProt P18852 STE18. free GalphaGDP
- RG: initial 0; UniProt P0CI39 STE2; UniProt P18851 STE4; UniProt P18852 STE18. unoccupied receptor - heterotirmeric G protein complex
- Gbg: initial 0; UniProt P18852 STE18; UniProt P18851 STE4. free G_beta_gamma heterodimer
- LRG: initial 0; UniProt P0CI39 STE2; UniProt P01149 MF(ALPHA)1; UniProt P18851 STE4; UniProt P18852 STE18. Ligand bound receptor, coupled to heterotrimeric G protein
- LRGt: initial 0; CHEBI:15996; UniProt P0CI39 STE2; UniProt P01149 MF(ALPHA)1. Ligand bound receptor, coupled to GalphaGTP
- RGd: initial 0; CHEBI:17552; UniProt P0CI39 STE2; UniProt P18852 STE18. unoccupied receptor - GalphaGDP complex
- RGt: initial 0; CHEBI:15996; UniProt P0CI39 STE2; UniProt P18852 STE18. unoccupied receptor - GalphaGTP complex
- LRGd: initial 0; CHEBI:17552; UniProt P0CI39 STE2; UniProt P01149 MF(ALPHA)1; UniProt P18852 STE18. Ligand bound receptor, coupled to GalphaGDP

Reactions
1. binding_R·G (non-covalent binding): R + G <=> RG
   rate = PM * (k_on_R_G * R * G - k_off_R_G * RG)
2. binding_L·R (non-covalent binding): R <=> LR
   rate = PM * (k_on_L_R * R - k_off_L_R * LR)
3. binding_R·Gt (non-covalent binding): R + Gt <=> RGt
   rate = PM * (k_on_R_Gt * R * Gt - k_off_R_Gt * RGt)
4. binding_R·Gd (non-covalent binding): R + Gd <=> RGd
   rate = PM * (k_on_R_Gd * R * Gd - k_off_R_Gd * RGd)
5. binding_LR·G (non-covalent binding): LR + G <=> LRG
   rate = PM * (k_on_LR_G * LR * G - k_off_LR_G * LRG)
6. binding_LR·Gt (non-covalent binding): LR + Gt <=> LRGt
   rate = PM * (k_on_LR_Gt * LR * Gt - k_off_LR_Gt * LRGt)
7. binding_LR·Gd (non-covalent binding): LR + Gd <=> LRGd
   rate = PM * (k_on_LR_Gd * LR * Gd - k_off_LR_Gd * LRGd)
8. binding_L·RG (non-covalent binding): RG <=> LRG
   rate = PM * (k_on_L_RG * RG - k_off_L_RG * LRG)
9. binding_L·RGt (non-covalent binding): RGt <=> LRGt
   rate = PM * (k_on_L_RGt * RGt - k_off_L_RGt * LRGt)
10. exchange_G: G => Gt + Gbg
   rate = PM * k_Ef_G * G
11. hydrolysis_Gt: Gt => Gd
   rate = PM * k_Hf_Gt * Gt
12. association_Gd: Gd + Gbg <=> G
   rate = PM * (k_Af_Gd * Gd * Gbg - k_Ar_Gd * G)
13. exchange_RG: RG => RGt + Gbg
   rate = PM * k_Ef_RG * RG
14. exchange_LRG: LRG => LRGt + Gbg
   rate = PM * k_Ef_LRG * LRG
15. hydrolysis_RGt: RGt => RGd
   rate = PM * k_Hf_RGt * RGt
16. hydrolysis_LRGt: LRGt => LRGd
   rate = PM * k_Hf_LRGt * LRGt
17. association_RGd: RGd + Gbg <=> RG
   rate = PM * (k_Af_RGd * RGd * Gbg - k_Ar_RGd * RG)
18. association_LRGd: LRGd + Gbg <=> LRG
   rate = PM * (k_Af_LRGd * LRGd * Gbg - k_Ar_LRGd * LRG)
19. binding_L·RGd (non-covalent binding): RGd <=> LRGd
   rate = PM * (k_on_L_RGd * RGd - k_off_L_RGd * LRGd)
20. exchange_Gd: Gd => Gt
   rate = PM * k_Ef_Gd * Gd
21. exchange_RGd: RGd => RGt
   rate = PM * k_Ef_RGd * RGd
22. exchange_LRGd: LRGd => LRGt
   rate = PM * k_Ef_LRGd * LRGd

Rules and equations
- k_off_L_RG = k_off_L_R
- k_off_L_RGt = k_off_L_R
- k_on_L_RGt = L * k_off_L_RGt / (lambda_t * K_d_L_R)
- k_Ef_G = ModelValue_47
- k_Af_Gd = 1.66 * 0.13
- k_Hf_LRGt = k_Hf_RGt
- k_Af_LRGd = k_Af_Gd
- k_Af_RGd = k_Af_Gd
- k_on_L_R = L * k_off_L_R / K_d_L_R
- k_on_L_RG = L * k_off_L_RG / (lambda * K_d_L_R)
- k_Ef_RGd = k_Ef_RG
- k_Ef_LRGd = k_Ef_LRG
- k_off_L_RGd = k_off_L_R
- k_on_L_RGd = L * k_off_L_RGd / (lambda_d * K_d_L_R)
- k_on_R_G = k_off_R_G / (K_d_R_G / 1.66)
- k_off_LR_G = k_off_R_G
- k_on_LR_G = k_off_LR_G / (lambda * K_d_R_G / 1.66)
- k_off_R_Gt = k_off_R_G
- k_on_R_Gt = k_off_R_Gt / (eta * K_d_R_G / 1.66)
- k_off_LR_Gt = k_off_R_G
- k_on_LR_Gt = k_off_LR_Gt / (lambda_t * eta * K_d_R_G / 1.66)
- k_off_R_Gd = k_off_R_G
- k_on_R_Gd = k_off_R_Gd / (rho * K_d_R_G / 1.66)
- k_off_LR_Gd = k_off_R_G
- k_on_LR_Gd = k_off_LR_Gd / (lambda_d * rho * K_d_R_G / 1.66)
- k_Ar_Gd = k_Af_Gd / 1.66 * K_d_Gd_Gbg
- k_Ar_RGd = k_Af_RGd / 1.66 * K_d_Gd_Gbg / rho
- k_Ar_LRGd = lambda * k_Af_LRGd / 1.66 * K_d_Gd_Gbg / (lambda_d * rho)
- tot_LR = LRG + LRGd + LRGt + LR
- tot_RG = RG + RGd + RGt + LRG + LRGd + LRGt
- tot_G = G + LRG + RG
- tot_Gd = Gd + LRGd + RGd
- tot_Gt = Gt + LRGt + RGt

Parameters
L = 0; K_d_L_R (K_d_L·R) = 5.6; lambda = 1; lambda_t = 1; lambda_d = 1; K_d_R_G (K_d_R·G) = 36; eta = 1; rho = 1; k_Hf_Gt = 0.002; k_Ef_RG = 0.00062; k_Ef_LRG = 1.5; k_Hf_RGt = 0.11
Rtot = 3308; Gtot = 2042; k_off_L_R (k_off_L·R) = 0.001; k_off_R_G (k_off_R·G) = 0.1; k_Ef_Gd = 0.00062; K_d_Gd_Gbg (K_d_Gd·Gbg) = 0.01; ModelValue_47 (Initial for k_Ef_Gd) = 0.00062

Initial assignments
- R = Rtot / PM
- G = Gtot / PM
- ModelValue_47 = k_Ef_Gd